Data on one enzyme class from the literature (BRENDA)
Reaction: cycloeucalenol = obtusifoliol

Reaction and mechanism:
- Cycloeucalenol = obtusifoliol (mechanism); Zea mays [Rahier 1977, Rahier 1983]
- Cycloeucalenol = obtusifoliol (the enzymatic reaction can be considered as a biochemical step equivalent to an acid catalysed cyclopropane ring opening reaction. The production of obtusifoliol does not involve the passage through a DELTA9(11) intermediate); Zea mays [Rahier 1977]

Natural substrates and products:
- cycloeucalenol -> ? (enzyme of plant sterol metabolism); Rubus plicatus [Heintz 1974]
- cycloeucalenol -> obtusifoliol (converts pentacyclic cycloprolylsterols to conventional tetracyclic sterols); Arabidopsis thaliana [Lovato 2000]

Substrates and products:
- 4,4-dimethyl sterols are very poor substrates; Rubus plicatus [Heintz 1974]
- significant binding required the presence of the 3beta-hydroxyl group on the ring A with the correct stereochemistry together with absence of a 4beta-methyl group; Zea mays [Rahier 1989]
- 24-Methylenen pollinastanol -> 4-Desmethyl obtusifoliol; Rubus plicatus [Heintz 1974]
- cycloeucalenol -> obtusifoliol; Zea mays, Pisum sativum, Nicotiana tabacum, Rubus plicatus, Arabidopsis thaliana [Rahier 1982, Rahier 1977, Rahier 1989, Heintz 1974, Rahier 1983, Bladocha 1983, Taton 1987, Rahier 1985, Hartmann-Bouillon 1978, Lovato 2000, Rahier 2014]

Inhibitors (-):
- 2,6-Dimethyl-N-tridecylmorpholine; Zea mays [Rahier 1983]
- 2,6-Dimethyl-N-tridecylmorpholine (systemic fungicide, strong inhibitor); Zea mays [Bladocha 1983]
- 2-Aza-2-dihydrosqualene; Zea mays [Rahier 1983]
- 25-Azacycloartenol; Zea mays [Rahier 1983]
- 3beta-Aminocycloeucalene (0.2 mM, weak); Zea mays [Rahier 1989]
- 4beta-Methylcycloeucalenol (0.2 mM, weak); Zea mays [Rahier 1989]
- 7-Keto-24,28-dihydrocycloeucalenol; Zea mays [Rahier 1989]
- 7-Oxo-24ksi(28)-dihydrocycloeucalenol (reversible, highly specific); Zea mays [Rahier 1982]
- 7alpha-Hydroxy-24,28-dihydrocycloeucalenol; Zea mays [Rahier 1989]
- 7beta-Hydroxy-24,28-dihydrocycloeucalenol; Zea mays [Rahier 1989]
- Cycloartenol (0.2 mM, weak); Zea mays [Rahier 1989]
- Cycloeucalenyl 3beta-methyl ether (0.2 mM, weak); Zea mays [Rahier 1989]
- DELTA6-24,28-Dihydrocycloeucalenol; Zea mays [Rahier 1989]
- DELTA7-24,28-Dihydrocycloeucalenol; Zea mays [Rahier 1989]
- N-(1,5,9-Trimethyldecyl)-4alpha,10-dimethyl-8-aza-trans-decal-3beta-ol (and derivatives); Rubus plicatus, Zea mays [Taton 1987]
- N-Benzyl-8-aza-4alpha,10-dimethyl-trans-decal-3beta-ol (an analogue of a carbocationic high energy intermediate); Rubus plicatus, Zea mays [Rahier 1985]

KM:
- 0.077 mM for cycloeucalenol (mutant E29D, 30°C, pH not specified in the publication, Vmax: 0.24 nmol/h/mg); Arabidopsis thaliana [Rahier 2014]
- 0.078 mM for cycloeucalenol (mutant D260H, 30°C, pH not specified in the publication, Vmax: 0.35 nmol/h/mg); Arabidopsis thaliana [Rahier 2014]
- 0.093 mM for cycloeucalenol (mutant E29H, 30°C, pH not specified in the publication, Vmax: 0.33 nmol/h/mg); Arabidopsis thaliana [Rahier 2014]
- 0.1 mM for cycloeucalenol; Zea mays [Rahier 1989]
- 0.135 mM for cycloeucalenol (mutant W112L, 30°C, pH not specified in the publication, Vmax: 14.7 nmol/h/mg); Arabidopsis thaliana [Rahier 2014]
- 0.167 mM for cycloeucalenol (wild-type, 30°C, pH not specified in the publication, Vmax: 22 nmol/h/mg); Arabidopsis thaliana [Rahier 2014]
- 0.377 mM for cycloeucalenol (mutant F111L, 30°C, pH not specified in the publication, Vmax: 4.7 nmol/h/mg); Arabidopsis thaliana [Rahier 2014]
- 0.409 mM for cycloeucalenol (mutant D260E, 30°C, pH not specified in the publication, Vmax: 44 nmol/h/mg); Arabidopsis thaliana [Rahier 2014]
- 0.496 mM for cycloeucalenol (mutant T113S, 30°C, pH not specified in the publication, Vmax: 26 nmol/h/mg); Arabidopsis thaliana [Rahier 2014]
- 0.52 mM for cycloeucalenol (mutant F117L, 30°C, pH not specified in the publication, Vmax: 5.3 nmol/h/mg); Arabidopsis thaliana [Rahier 2014]
- 0.622 mM for cycloeucalenol (mutant G108A, 30°C, pH not specified in the publication, Vmax: 11.4 nmol/h/mg); Arabidopsis thaliana [Rahier 2014]
- 1.53 mM for cycloeucalenol (mutant T113A, 30°C, pH not specified in the publication, Vmax: 4.9 nmol/h/mg); Arabidopsis thaliana [Rahier 2014]

Localisation:
- membrane; Zea mays [Hartmann-Bouillon 1978]
- microsome; Zea mays, Pisum sativum, Nicotiana tabacum, Rubus plicatus [Rahier 1977, Heintz 1974, Rahier 1983]

Source tissue:
- cell suspension culture; Rubus plicatus [Heintz 1974, Taton 1987, Rahier 1985]
- coleoptile; Zea mays [Hartmann-Bouillon 1978]
- embryo; Zea mays [Rahier 1982, Rahier 1977, Rahier 1989, Rahier 1983]
- seedling; Zea mays [Taton 1987, Rahier 1985]
- seedling (root); Zea mays [Bladocha 1983]
- tissue culture; Rubus plicatus [Heintz 1974]

Variants:
- D260E (cycloeucalenol conversion into ergosterol in Saccharomyces cerevisiae erg7 transformants carrying mutagenized AtCPI, relative ergosterol synthesis: 92%, wild-type: 100%. Relative activity: 135% (wild-type: 100%). Km (cycloeucalenol) increased compared to wild-type. Mutant shows 6% activity with 24-methylene-24-dihydro-cycloartenol (wild-type 0%)); Arabidopsis thaliana [Rahier 2014]
- D260H (cycloeucalenol conversion into ergosterol in Saccharomyces cerevisiae erg7 transformants carrying mutagenized AtCPI, relative ergosterol synthesis: 61%, wild-type: 100%. Relative activity: 5.2% (wild-type: 100%). Km (cycloeucalenol) decreased compared to wild-type); Arabidopsis thaliana [Rahier 2014]
- D260V (cycloeucalenol conversion into ergosterol in Saccharomyces cerevisiae erg7 transformants carrying mutagenized AtCPI, relative ergosterol synthesis: 0%, wild-type: 100%. Relative activity: below 1.5% (wild-type: 100%)); Arabidopsis thaliana [Rahier 2014]
- D260Y (cycloeucalenol conversion into ergosterol in Saccharomyces cerevisiae erg7 transformants carrying mutagenized AtCPI, relative ergosterol synthesis: 22%, wild-type: 100%. Relative activity: 0.7% (wild-type: 100%)); Arabidopsis thaliana [Rahier 2014]
- E29D (cycloeucalenol conversion into ergosterol in Saccharomyces cerevisiae erg7 transformants carrying mutagenized AtCPI, relative ergosterol synthesis: 65%, wild-type: 100%. Relative activity: 3.8% (wild-type: 100%). Km (cycloeucalenol) decreased compared to wild-type); Arabidopsis thaliana [Rahier 2014]
- E29H (cycloeucalenol conversion into ergosterol in Saccharomyces cerevisiae erg7 transformants carrying mutagenized AtCPI, relative ergosterol synthesis: 33%, wild-type: 100%. Relative activity: 3.5% (wild-type: 100%). Km (cycloeucalenol) decreased compared to wild-type); Arabidopsis thaliana [Rahier 2014]
- E29K (cycloeucalenol conversion into ergosterol in Saccharomyces cerevisiae erg7 transformants carrying mutagenized AtCPI, relative ergosterol synthesis: 1.7%, wild-type: 100%. Relative activity: below 0.5% (wild-type: 100%)); Arabidopsis thaliana [Rahier 2014]
- E29K (in vivo conversion of cycloeucalenol into ergosterol and in vitro CPI activity in Saccharomyces cerevisiae erg7 transformants carrying Arabidopsis thaliana mutant CPI: 1.7% relative ergosterol synthesis (wild-type: 100%), below 0.5% in vitro microsomal CPI activity (wild-type: 100%)); Arabidopsis thaliana [Rahier 2014]
- E29V (cycloeucalenol conversion into ergosterol in Saccharomyces cerevisiae erg7 transformants carrying mutagenized AtCPI, relative ergosterol synthesis: 0%, wild-type: 100%. Relative activity: below 0.5% (wild-type: 100%)); Arabidopsis thaliana [Rahier 2014]
- E54V (cycloeucalenol conversion into ergosterol in Saccharomyces cerevisiae erg7 transformants carrying mutagenized AtCPI, relative ergosterol synthesis: 94%, wild-type: 100%); Arabidopsis thaliana [Rahier 2014]
- E58V (cycloeucalenol conversion into ergosterol in Saccharomyces cerevisiae erg7 transformants carrying mutagenized AtCPI, relative ergosterol synthesis: 91%, wild-type: 100%); Arabidopsis thaliana [Rahier 2014]
- E60V (cycloeucalenol conversion into ergosterol in Saccharomyces cerevisiae erg7 transformants carrying mutagenized AtCPI, relative ergosterol synthesis: 83%, wild-type: 100%); Arabidopsis thaliana [Rahier 2014]
- F111L (cycloeucalenol conversion into ergosterol in Saccharomyces cerevisiae erg7 transformants carrying mutagenized AtCPI, relative ergosterol synthesis: 88%, wild-type: 100%. Relative activity: 31% (wild-type: 100%). Km (cycloeucalenol) increased compared to wild-type); Arabidopsis thaliana [Rahier 2014]
- F116L (cycloeucalenol conversion into ergosterol in Saccharomyces cerevisiae erg7 transformants carrying mutagenized AtCPI, relative ergosterol synthesis: 37%, wild-type: 100%. Relative activity: 4.7% (wild-type: 100%)); Arabidopsis thaliana [Rahier 2014]
- F117L (cycloeucalenol conversion into ergosterol in Saccharomyces cerevisiae erg7 transformants carrying mutagenized AtCPI, relative ergosterol synthesis: 89%, wild-type: 100%. Relative activity: 28% (wild-type: 100%). Km (cycloeucalenol) increased compared to wild-type); Arabidopsis thaliana [Rahier 2014]
- G108A (cycloeucalenol conversion into ergosterol in Saccharomyces cerevisiae erg7 transformants carrying mutagenized AtCPI, relative ergosterol synthesis: 92%, wild-type: 100%. Relative activity: 90% (wild-type: 100%)); Arabidopsis thaliana [Rahier 2014]
- G108E (cycloeucalenol conversion into ergosterol in Saccharomyces cerevisiae erg7 transformants carrying mutagenized AtCPI, relative ergosterol synthesis: 0%, wild-type: 100%. Relative activity: below 0.5% (wild-type: 100%). Km (cycloeucalenol) increased compared to wild-type); Arabidopsis thaliana [Rahier 2014]
- G108E (in vivo conversion of cycloeucalenol into ergosterol and in vitro CPI activity in Saccharomyces cerevisiae erg7 transformants carrying Arabidopsis thaliana mutant CPI: 0% relative ergosterol synthesis (wild-type: 100%), below 0.5% in vitro microsomal CPI activity (wild-type: 100%)); Arabidopsis thaliana [Rahier 2014]
- G108V (cycloeucalenol conversion into ergosterol in Saccharomyces cerevisiae erg7 transformants carrying mutagenized AtCPI, relative ergosterol synthesis: 6%, wild-type: 100%. Relative activity: 1.7% (wild-type: 100%)); Arabidopsis thaliana [Rahier 2014]
- G28E (cycloeucalenol conversion into ergosterol in Saccharomyces cerevisiae erg7 transformants carrying mutagenized AtCPI, relative ergosterol synthesis: 15%, wild-type: 100%. Relative activity: 1% (wild-type: 100%)); Arabidopsis thaliana [Rahier 2014]
- G28E (in vivo conversion of cycloeucalenol into ergosterol and in vitro CPI activity in Saccharomyces cerevisiae erg7 transformants carrying Arabidopsis thaliana mutant CPI: 15% relative ergosterol synthesis (wild-type: 100%), 1% in vitro microsomal CPI activity (wild-type: 100%)); Arabidopsis thaliana [Rahier 2014]
- G28V (cycloeucalenol conversion into ergosterol in Saccharomyces cerevisiae erg7 transformants carrying mutagenized AtCPI, relative ergosterol synthesis: 46%, wild-type: 100%. Relative activity: 1.6% (wild-type: 100%)); Arabidopsis thaliana [Rahier 2014]
- H114L (cycloeucalenol conversion into ergosterol in Saccharomyces cerevisiae erg7 transformants carrying mutagenized AtCPI, relative ergosterol synthesis: 85%, wild-type: 100%. Relative activity: 5.2% (wild-type: 100%)); Arabidopsis thaliana [Rahier 2014]
- N109A (cycloeucalenol conversion into ergosterol in Saccharomyces cerevisiae erg7 transformants carrying mutagenized AtCPI, relative ergosterol synthesis: 76%, wild-type: 100%. Relative activity: 4.6% (wild-type: 100%)); Arabidopsis thaliana [Rahier 2014]
- T113A (cycloeucalenol conversion into ergosterol in Saccharomyces cerevisiae erg7 transformants carrying mutagenized AtCPI, relative ergosterol synthesis: 69%, wild-type: 100%. Relative activity: 7.2% (wild-type: 100%). Km (cycloeucalenol) increased compared to wild-type); Arabidopsis thaliana [Rahier 2014]
- T113I (cycloeucalenol conversion into ergosterol in Saccharomyces cerevisiae erg7 transformants carrying mutagenized AtCPI, relative ergosterol synthesis: 66%, wild-type: 100%. Relative activity: 3.1% (wild-type: 100%)); Arabidopsis thaliana [Rahier 2014]
- T113I (in vivo conversion of cycloeucalenol into ergosterol and in vitro CPI activity in Saccharomyces cerevisiae erg7 transformants carrying Arabidopsis thaliana mutant CPI: 66% relative ergosterol synthesis (wild-type: 100%), below 2.4% in vitro microsomal CPI activity (wild-type: 100%)); Arabidopsis thaliana [Rahier 2014]
- T113S (cycloeucalenol conversion into ergosterol in Saccharomyces cerevisiae erg7 transformants carrying mutagenized AtCPI, relative ergosterol synthesis: 98%, wild-type: 100%. Relative activity: 73% (wild-type: 100%). Km (cycloeucalenol) increased compared to wild-type); Arabidopsis thaliana [Rahier 2014]
- W112E (cycloeucalenol conversion into ergosterol in Saccharomyces cerevisiae erg7 transformants carrying mutagenized AtCPI, relative ergosterol synthesis: 77%, wild-type: 100%. Relative activity: 5.8% (wild-type: 100%)); Arabidopsis thaliana [Rahier 2014]
- W112K (cycloeucalenol conversion into ergosterol in Saccharomyces cerevisiae erg7 transformants carrying mutagenized AtCPI, relative ergosterol synthesis: 47%, wild-type: 100%. Relative activity: 1.8% (wild-type: 100%)); Arabidopsis thaliana [Rahier 2014]
- W112L (cycloeucalenol conversion into ergosterol in Saccharomyces cerevisiae erg7 transformants carrying mutagenized AtCPI, relative ergosterol synthesis: 86%, wild-type: 100%. Relative activity: 49% (wild-type: 100%). Km (cycloeucalenol) decreased compared to wild-type. Mutant shows 69% activity with 24-methylene-24-dihydro-cycloartenol (wild-type 0%), 10% activity with cycloartenol (wild-type 0%). 32% activity with cycloartanol (wild-type 0%), 15% activity with 4beta-methyl-24-dihydro-cycloeucalenol (wild-type 0%)); Arabidopsis thaliana [Rahier 2014]
- Y110L (cycloeucalenol conversion into ergosterol in Saccharomyces cerevisiae erg7 transformants carrying mutagenized AtCPI, relative ergosterol synthesis: 64%, wild-type: 100%. Relative activity: 2.8% (wild-type: 100%)); Arabidopsis thaliana [Rahier 2014]
- Y115L (cycloeucalenol conversion into ergosterol in Saccharomyces cerevisiae erg7 transformants carrying mutagenized AtCPI, relative ergosterol synthesis: 83%, wild-type: 100%. Relative activity: 4.3% (wild-type: 100%)); Arabidopsis thaliana [Rahier 2014]

Cloning:
- expressed as a Flag-tagged fusion protein; Arabidopsis thaliana [Rahier 2014]
- expression in Escherichia coli; Arabidopsis thaliana [Lovato 2000]

Enzyme: EC 5.5.1.9: Cycloeucalenol cycloisomerase.
Class: Cycloeucalenol cycloisomerase
KEGG pathways: Biosynthesis of secondary metabolites; Steroid biosynthesis
MetaCyc pathways: 24-epi-campesterol, fucosterol, and clionasterol biosynthesis (diatoms); cholesterol biosynthesis (algae, late side-chain reductase); cholesterol biosynthesis (diatoms); cholesterol biosynthesis (plants, early side-chain reductase); phytosterol biosynthesis (plants)
Protein:
- Zea mays, Nicotiana tabacum, no activity in Oryctolagus cuniculus, Pisum sativum, Rubus plicatus, Arabidopsis thaliana [Rahier 1982, Rahier 1977, Rahier 1989, Heintz 1974, Rahier 1983, Bladocha 1983, Taton 1987, Rahier 1985, Hartmann-Bouillon 1978, Rahier 2014]
- CPI1 (Q9M643); Arabidopsis thaliana [Lovato 2000]
Names used:
- Atcpi; Arabidopsis thaliana [Rahier 2014]

References:
[Rahier 1982] Rahier, A.; Schmitt, P.; Benveniste, P. 7-Oxo-24ksi(28)-Dihydrocycloeucalenol, a potent inhibitor of plant sterol biosynthesis (1982), Phytochemistry, 21, 1969-1974.
[Rahier 1977] Rahier, A.; Cattel, L.; Benveniste, P. Mechanism of the enzymatic cleavage of the 9beta,19-cyclopropane ring of cycloeucalenol (1977), Phytochemistry, 16, 1187-1192.
[Rahier 1989] Rahier, A.; Taton, M.; Beneviste, P. Cycloeucalenol-obtusifoliol isomerase (1989), Eur. J. Biochem., 181, 615-626.
[Heintz 1974] Heintz, R.; Benveniste, P. Plant sterol metabolism. Enzymatic cleavage of the 9beta,19beta-cyclopropane ring of cyclopropyl sterols in bramble tissue cultures (1974), J. Biol. Chem., 249, 4267-4274.
[Rahier 1983] Rahier, A.; Bouvier, P.; Cattel, L.; Narula, A.; Benveniste, P. Inhibition of 2,3-oxidosqualene: beta-amyrin-cyclase, S-adenosyl-L-methionine:cycloartenol C-24-methyltransferase and cycloeucalenol:obtusifoliol isomerase by rationally designed molecules containing a tertiary amine function (1983), Biochem. Soc. Trans., 11, 537-543.
[Bladocha 1983] Bladocha, M.; Benveniste, P. Manipulation by tridemorph, a systemic fungicide, of the sterol composition of maize leaves and roots (1983), Plant Physiol., 71, 756-762.
[Taton 1987] Taton, M.; Benveniste, P.; Rahier, A. Comparative study of the inhibition of sterol biosynthesis in Rubus fruticosus suspension cultures and Zea mays seedlings by N-(1,5,9-trimethyldecyl)-4alpha,10-dimethyl-8-aza-trans-decal-3beta-ol and derivatives (1987), Phytochemistry, 26, 385-392.
[Rahier 1985] Rahier, A.; Taton, M.; Schmitt, P.; Benveniste, P.; Place, P.; Anding, C. Inhibition of DELTA8->DELTA7-sterol isomerase and of cycloeucalenol-obtusifoliol isomerase by N-benzyl-8-aza-4alpha,10-dimethyl-trans-decal-3beta-ol, an analogue of a carbocationic high energy intermediate (1985), Phytochemistry, 24, 1223-1232.
[Hartmann-Bouillon 1978] Hartmann-Bouillon, M.A.; Benveniste, P. Sterol biosynthetic capability of purified membrane fractions from maize coleoptiles (1978), Phytochemistry, 17, 1037-1042.
[Lovato 2000] Lovato, M.A.; Hart, E.A.; Segura, M.J.R.; Giner, J.L.; Matsuda, S.P.T. Functional cloning of an Arabidopsis thaliana cDNA encoding cycloeucalenol cycloisomerase (2000), J. Biol. Chem., 275, 13394-13397.
[Rahier 2014] Rahier, A.; Karst, F. Plant cyclopropylsterol-cycloisomerase: key amino acids affecting activity and substrate specificity (2014), Biochem. J., 459, 289-299.